A glycan

## Properties
* Mass: 1479.4
* Composition: (Gal)4 (GlcNAc)4

This glycan is (Gal)4 (GlcNAc)4.
KEGG glycan G01553
